glutathione peroxidase 4
Class: enzyme
Family: Selenoenzymes
Genes: human GPX4; mouse Gpx4; rat Gpx4

Ligands:
1. GPX4 inhibitor C18 (inhibitor, inhibition; pIC50 6.9; human; PMID 37452764)
2. ML162 (inhibitor, inhibition; pIC50 5.3; human; PMID 37452764)